MetaCyc pathway: styrene degradation

4 reactions in ModelSEED biochemistry, ordered through shared intermediates.

1. rxn23163 | styrene,FADH2:oxygen oxidoreductase | O2 + FADH2 + Styrene => H2O + FAD + (S)-2-phenyloxirane | EC 1.14.14.11
2. rxn23164 | epoxystyrene isomerase | (S)-2-phenyloxirane => alpha-Tolualdehyde | EC 5.3.99.-
3. rxn01840 | Phenylacetaldehyde:NAD+ oxidoreductase | H2O + NAD + alpha-Tolualdehyde <=> NADH + H+ + PACT | EC 1.2.1.39, 1.2.1.5; dG'0 7.1 +/- 0.5 kcal/mol (eQuilibrator)
4. rxn20533 | phenylacetaldehyde:NAD+ oxidoreductase | H2O + NAD + alpha-Tolualdehyde => NADH + 2 H+ + Phenylacetic acid | EC 1.2.1.39; dG'0 -7.9 +/- 0.6 kcal/mol (eQuilibrator)

Classes: Aromatic Compound Degradation; Degradation/Utilization/Assimilation